Pathway figure: Strecker-cyanohydrin synthesis can produce either Alpha-hydroxy acids (top pathway) or Alpha-amino acids (bottom pathway), depending on the availability of ammonia
Paper: Meteoritic Amino Acids: Diversity in Compositions Reflects Parent Body Histories. Jamie E. Elsila, et al. ACS Cent Sci. 2016 Jun 22;2(6):370-379. PMC4919777, F5

Caption: Strecker-cyanohydrin synthesis can produce either α-hydroxy acids (top pathway) or α-amino acids (bottom pathway), depending on the availability of ammonia.
